Curated chemical-gene interactions, Comparative Toxicogenomics Database
Organism: Rattus norvegicus

Interactions in context:
- the compound promotes the reaction [Pimozide results in increased expression of FOS protein] (PMID 19467297)
- the compound inhibits the reaction [Mevinphos affects the localization of and affects the activity of NFKB1 protein] (PMID 17395621)
- the compound inhibits the reaction [Mevinphos results in increased expression of NOS1 protein] (PMID 17395621)
- the compound inhibits the reaction [Mevinphos results in increased expression of NOS2 protein] (PMID 17395621)
- the compound inhibits the reaction [Mevinphos affects the localization of and affects the activity of RELA protein] (PMID 17395621)

Compound: Tropicamide (MeSH D014331)
